EC 2.7.1.113: deoxyguanosine kinase (BRENDA) (part 4 of 4)
Reaction: ATP + deoxyguanosine = ADP + dGMP

pH stability:
- 11 (50% loss of activity after 30 min at 37°C); Bos taurus [Park 1988]
- 5.5 (95% loss of activity after 30 min at 37°C); Bos taurus [Park 1988]
- 7 (most stable); Bos taurus [Park 1988]

Thermal stability:
- Triton X-100, 0.02%, stabilizes markedly against thermal inactivation; Bos taurus [Park 1988]
- 37 °C (at least 4 h stable in the presence of Triton X-100, t1/2: 30 min at pH 11, inactivation within 30 min at pH 5.5); Bos taurus [Park 1988]
- 40 °C (denaturation above 40°C, mitochondrial deoxyguanosine kinase); Bos taurus [Park 1988]

Stability:
- ATP or MgATP2- stabilize, not Mg2+ alone; Mus musculus [Barker 1981]
- ATP stabilizes the enzyme; Homo sapiens [Krawiec 2003a]
- bovine serum albumin stabilizes the enzyme in solution; Bacillus subtilis [Andersen 2001]
- complete inactivation after freezing at -20°C or -70°C; Homo sapiens [Yamada 1982]
- highly unstable at 0°C in diluted form, no loss of activity in the presence of bovine serum albumin; Bacillus subtilis [Andersen 2001]
- loss of activity in dilute solution; Mus musculus, Homo sapiens [Barker 1981, Yamada 1982]
- Triton X-100 and ATP stabilize; Homo sapiens [Eriksson 2002]
- Triton X-100, 0.02%, stabilizes markedly against thermal inactivation; Bos taurus [Park 1988]

Storage:
- -20°C, ammonium sulfate precipitate in 100 mM M Tris-acetate buffer, pH 8, 0.025 M 2-mercaptoethanol, at least 4 months; Mus musculus [Barker 1981]
- -20°C, more than 1 mg/ml protein, 50% glycerol, 1 year, no loss of activity; Bacillus subtilis [Andersen 2001]
- -20°C, purified recombinant enzyme at 1 mg/ml, Tris-HCl, pH 7.8, 50% v/v glycerol, at least 1 year without loss of activity; Bacillus subtilis [Andersen 2001]
- -80°C, stable for at least 1 year; Homo sapiens [Mousson de Camaret 2007]
- 0°C, the diluted enzyme is highly unstable, but in presence of 1 mg/ml bovine serum albumin, the diluted enzyme is stable for months; Bacillus subtilis [Andersen 2001]
- 4°C, 1 week, 50% loss of activity; Homo sapiens [Yamada 1982]

Crystal structure:
- enzyme in complex with ATP; Homo sapiens [Eriksson 2002]
- purified recombinant enzyme, hanging drop vapour diffusion method, enzyme solution containing 7 mg/ml protein, 5 mM MgCl2, and 5 mM ATP, mixed with an equal volume of cyrstallization solution containing 0.1 M Na-citrate, pH 6.5, 0.2 M ammonium acetate, and 30% w/v PEG 4000, X-ray diffraction structure determination and analysis at 2.8 A resolution, molecular replacement method; Homo sapiens [Johansson 2001]

Cloning:
- expressed in Escherichia coli BL21(DE3) cells; Bacillus subtilis [Li 2015]
- expression in Escherichia coli; Homo sapiens, Bacillus subtilis [Sjoberg 1998, Andersen 2001]
- expression of dAK/dGK in Escherichia coli; Lactobacillus johnsonii [Ma 1995]
- expression of His-tagged deoxyguanosine kinase in Escherichia coli; Mus musculus [Petrakis 1999]
- expression of wild-type and mutant enzymes in Escherichia coli strain BL21(DE3); Homo sapiens [Wang 2003]
- expression of wild-type and mutant L250S enzymes in Escherichia coli with similar expression levels, the mutant enzyme is poorly soluble; Homo sapiens [Wang 2005]
- expresssion of mitochondrial deoxyguanosine kinase-green fluorescent protein fusion in pancreatic cancer cells; Homo sapiens [Zhu 1998]
- gene is localized on chromosome 2q13; Homo sapiens [Eriksson 2002]
- gene yaaG of the yaaG/yaaF operon, DNA and amino acid sequence determination and analysis, overexpression in Escherichia coli; Bacillus subtilis [Andersen 2001]
- genetic organization, located on chromosome 2p13, expression as GFP-fusion protein in CHO cells; Homo sapiens [Van Rompay 2003]
- quantitative real-time-PCR; Homo sapiens [Rylova 2005]

Purification:
- ammonium sulfate, affinity chromatography on AMP-Sepharose and Blue-Sepharose, DEAE-cellulose, Sephadex G-75; Homo sapiens [Yamada 1982]
- enzyme activity is stabilized during purification in presence of Triton X-100 and ATP; Homo sapiens [Eriksson 2002]
- mitochondrial deoxyguanosine kinase, one-step purification via deoxyguanosine-3'-(4-aminophenylphosphate)-Sepharose affinity chromatography; Bos taurus [Park 1988]
- mitochondrial deoxyguanosine kinase, Sephacryl S-200, Blue Sepharose CL6B; Bos taurus [Gower 1979]
- pH 5.5, ammonium sulfate, DEAE-Sephadex; Sus scrofa [Green 1979]
- pH 5.7, streptomycin sulfate, ammonium sulfate; Mus musculus [Barker 1981]
- recombinant deoxyguanosine kinase, BlueA dye affinity, phenyl-Sepharose; Bacillus subtilis [Andersen 2001]
- recombinant enzyme from Escherichia coli by affinity and phenyl resin chromatography to homogeneity; Bacillus subtilis [Andersen 2001]
- recombinant enzyme, metal affinity chromatography; Homo sapiens [Sjoberg 1998]

Application:
- medicine (enzyme is useful in anticancer therapy due to activation of anticancer drugs through phosphorylation); Homo sapiens [Van Rompay 2003]
- medicine (the enzyme activates a number of medically important nucleoside analogues); Homo sapiens [Johansson 2001]

Names used:
- deoxyadenosine kinase/deoxyguanosine kinase (abbrevation: dAK/dGK); Lactobacillus johnsonii [Park 2002]
- deoxyguanosine kinase; Bacillus subtilis, Homo sapiens [Andersen 2001, Mousson de Camaret 2007]
- DG kinase; Homo sapiens [Mousson de Camaret 2007]
- DGK; Bacillus subtilis, Homo sapiens, Dictyostelium discoideum, Xenopus laevis [Andersen 2001, Krawiec 2003a, Feng 2004, Rylova 2005, Eriksson 2002, Wang 2003, Piskur 2004, Wang 2005, Johansson 2001, Krawiec 2003b, Al-Madhoun 2004, Van Rompay 2003, Fyrberg 2007, Lotfi 2006, Sandrini 2007, Saada 2008, Fyrberg 2008, Sun 2014a, Sun 2014b, Lin 2019, Mutahir 2016]
- dGKase; Bacillus subtilis [Li 2015]
- DGUOK; Homo sapiens [Mousson de Camaret 2007, Franco 2007, Dimmock 2008a, Dimmock 2008b, Pronicka 2011, Buchaklian 2012, Vilarinho 2016, Lin 2019, Fang 2017]
- nucleoside triphosphate: deoxyguanosine 5'-phosphotransferase; Homo sapiens [Eriksson 2002, Mousson de Camaret 2007]

KM (mM):
- 0.002 2'-deoxyguanosine pH 7.6, 37°C, recombinant enzyme; Homo sapiens [Al-Madhoun 2004]
- 0.019 1-(2-deoxy-beta-D-ribofuranosyl)-7-iodoisocarbostyril pH 7.6, 37°C, recombinant enzyme; Homo sapiens [Al-Madhoun 2004]

Specific activity (µmol/min/mg):
- catalytic efficiencies of the purified recombinant enzyme; Homo sapiens [Al-Madhoun 2004]

kcat (1/s):
- 0.007 1-(2-deoxy-beta-D-ribofuranosyl)-7-iodoisocarbostyril pH 7.6, 37°C, recombinant enzyme; Homo sapiens [Al-Madhoun 2004]
- 0.07 2'-deoxyguanosine pH 7.6, 37°C, recombinant enzyme; Homo sapiens [Al-Madhoun 2004]

pH Optimum:
- 7.6 assay at; Homo sapiens [Al-Madhoun 2004]

References:
[Barker 1981] Barker, J.; Lewis, R.A. Deoxyguanosine kinase of neonatal mouse skin tissue (1981), Biochim. Biophys. Acta, 658, 111-123.
[Gower 1979] Gower, W.R.; Carr, M.C.; Ives, D.H. Deoxyguanosine kinase. Distinct molecular forms in mitochondria and cytosol (1979), J. Biol. Chem., 254, 2180-2183.
[Park 1988] Park, I.; Ives, D.H. Properties of a highly purified mitochondrial deoxyguanosine kinase (1988), Arch. Biochem. Biophys., 266, 51-60.
[Green 1979] Green, F.J.; Lewis, R.A. Partial purification and characterization of deoxyguanosine kinase from pig skin (1979), Biochem. J., 183, 547-553.
[Yamada 1982] Yamada, Y.; Goto, H.; Ogasawara, N. Deoxyguanosine kinase from human placenta (1982), Biochim. Biophys. Acta, 709, 265-272.
[Sjoberg 1998] Sjoberg, A.H.; Wang, L.; Eriksson, S. Substrate specificity of human recombinant mitochondrial deoxyguanosine kinase with cytostatic and antiviral purine and pyrimidine analogs (1998), Mol. Pharmacol., 53, 270-273.
[Zhu 1998] Zhu, C.; Johansson, M.; Permert, J.; Karlsson, A. Enhanced cytotoxicity of nucleoside analogs by overexpression of mitochondrial deoxyguanosine kinase in cancer cell lines (1998), J. Biol. Chem., 273, 14707-14711.
[Petrakis 1999] Petrakis, T.G.; Ktistaki, E.; Wang, L.; Eriksson, S.; Talianidis, I. Cloning and characterization of mouse deoxyguanosine kinase. Evidence for a cytoplasmic isoform (1999), J. Biol. Chem., 274, 24726-24730.
[Andersen 2001] Andersen, R.B.; Neuhard, J. Deoxynucleoside kinases encoded by the yaaG and yaaF genes of Bacillus subtilis. Substrate specificity and kinetic analysis of deoxyguanosine kinase with UTP as the preferred phosphate donor (2001), J. Biol. Chem., 276, 5518-5524.
[Park 2002] Park, I.; Ives, D.H. Mutations within the putative active site of heterodimeric deoxyguanosine kinase block the allosteric activation of the deoxyadenosine kinase subunit (2002), J. Biochem. Mol. Biol., 35, 244-247.
[Ma 1995] Ma, G.T.; Hong, Y.S.; Ives, D.H. Cloning and expression of the heterodimeric deoxyguanosine kinase/deoxyadenosine kinase of Lactobacillus acidophilus R-26 (1995), J. Biol. Chem., 270, 6595-6601.
[Krawiec 2003a] Krawiec, K.; Kierdaszuk, B.; Shugar, D. Inorganic tripolyphosphate (PPP(i)) as a phosphate donor for human deoxyribonucleoside kinases (2003), Biochem. Biophys. Res. Commun., 301, 192-197.
[Feng 2004] Feng, J.Y.; Parker, W.B.; Krajewski, M.L.; Deville-Bonne, D.; Veron, M.; Krishnan, P.; Cheng, Y.C.; Borroto-Esoda, K. Anabolism of amdoxovir: phosphorylation of dioxolane guanosine and its 5'-phosphates by mammalian phosphotransferases (2004), Biochem. Pharmacol., 68, 1879-1888.
[Rylova 2005] Rylova, S.N.; Albertioni, F.; Flygh, G.; Eriksson, S. Activity profiles of deoxynucleoside kinases and 5'-nucleotidases in cultured adipocytes and myoblastic cells: insights into mitochondrial toxicity of nucleoside analogs (2005), Biochem. Pharmacol., 69, 951-960.
[Eriksson 2002] Eriksson, S.; Munch-Petersen, B.; Johansson, K.; Eklund, H. Structure and function of cellular deoxyribonucleoside kinases (2002), Cell. Mol. Life Sci., 59, 1327-1346.
[Wang 2003] Wang, L.; Eriksson, S. Mitochondrial deoxyguanosine kinase mutations and mitochondrial DNA depletion syndrome (2003), FEBS Lett., 554, 319-322.
[Piskur 2004] Piskur, J.; Sandrini, M.P.B.; Knecht, W.; Munch-Petersen, B. Animal deoxyribonucleoside kinases: 'forward' and 'retrograde' evolution of their substrate specificity (2004), FEBS Lett., 560, 3-6.
[Wang 2005] Wang, L.; Limongelli, A.; Vila, M.R.; Carrara, F.; Zeviani, M.; Eriksson, S. Molecular insight into mitochondrial DNA depletion syndrome in two patients with novel mutations in the deoxyguanosine kinase and thymidine kinase 2 genes (2005), Mol. Genet. Metab., 84, 75-82.
[Johansson 2001] Johansson, K.; Ramaswamy, S.; Ljungcrantz, C.; Knecht, W.; Piskur, J.; Munch-Petersen, B.; Eriksson, S.; Eklund, H. Structural basis for substrate specificities of cellular deoxyribonucleoside kinases (2001), Nat. Struct. Biol., 8, 616-620.
[Krawiec 2003b] Krawiec, K.; Kierdaszuk, B.; Kalinichenko, E.N.; Rubinova, E.B.; Mikhailopulo, I.A.; Eriksson, S.; Munch-Petersen, B.; Shugar, D. Ability of adenosine-2'(3')-deoxy-3'(2')-triphosphates and related analogues to replace ATP as phosphate donor for all human and Drosphila melanogaster deoxyribonucleoside kinases (2003), Nucleosides Nucleotides Nucleic Acids, 22, 1525-1529.
[Al-Madhoun 2004] Al-Madhoun, A.S.; Eriksson, S.; Wang, Z.X.; Naimi, E.; Knaus, E.E.; Wiebe, L.I. Phosphorylation of isocarbostyril- and difluorophenyl-nucleoside thymidine mimics by the human deoxynucleoside kinases (2004), Nucleosides Nucleotides Nucleic Acids, 23, 1865-1874.
[Van Rompay 2003] Van Rompay, A.R.; Johansson, M.; Karlsson, A. Substrate specificity and phosphorylation of antiviral and anticancer nucleoside analogues by human deoxyribonucleoside kinases and ribonucleoside kinases (2003), Pharmacol. Ther., 100, 119-139.
[Fyrberg 2007] Fyrberg, A.; Albertioni, F.; Lotfi, K. Cell cycle effect on the activity of deoxynucleoside analogue metabolising enzymes (2007), Biochem. Biophys. Res. Commun., 357, 847-853.
[Mousson de Camaret 2007] Mousson de Camaret, B.; Taanman, J.W.; Padet, S.; Chassagne, M.; Mayencon, M.; Clerc-Renaud, P.; Mandon, G.; Zabot, M.T.; Lachaux, A.; Bozon, D. Kinetic properties of mutant deoxyguanosine kinase in a case of reversible hepatic mtDNA depletion (2007), Biochem. J., 402, 377-385.
[Lotfi 2006] Lotfi, K.; Karlsson, K.; Fyrberg, A.; Juliusson, G.; Jonsson, V.; Peterson, C.; Eriksson, S.; Albertioni, F. The pattern of deoxycytidine- and deoxyguanosine kinase activity in relation to messenger RNA expression in blood cells from untreated patients with B-cell chronic lymphocytic leukemia (2006), Biochem. Pharmacol., 71, 882-890.
[Franco 2007] Franco, M.; Johansson, M.; Karlsson, A. Depletion of mitochondrial DNA by down-regulation of deoxyguanosine kinase expression in non-proliferating HeLa cells (2007), Exp. Cell Res., 313, 2687-2694.
[Sandrini 2007] Sandrini, M.P.B.; Soederbom, F.; Mikkelsen, N.E.; Piskur, J. Dictyostelium discoideum salvages purine deoxyribonucleosides by highly specific bacterial-like deoxyribonucleoside kinases (2007), J. Mol. Biol., 369, 653-664.
[Dimmock 2008a] Dimmock, D.P.; Zhang, Q.; Dionisi-Vici, C.; Carrozzo, R.; Shieh, J.; Tang, L.Y.; Truong, C.; Schmitt, E.; Sifry-Platt, M.; Lucioli, S.; Santorelli, F.M.; Ficicioglu, C.H.; Rodriguez, M.; Wierenga, K.; Enns, G.M.; Longo, N.; Lipson, M.H.; Vallance, H.; Craigen, W.J.; Scaglia, F.; Wong, L.J. Clinical and molecular features of mitochondrial DNA depletion due to mutations in deoxyguanosine kinase (2008), Hum. Mutat., 29, 330-331.
[Dimmock 2008b] Dimmock, D.P.; Dunn, J.K.; Feigenbaum, A.; Rupar, A.; Horvath, R.; Freisinger, P.; Mousson de Camaret, B.; Wong, L.J.; Scaglia, F. Abnormal neurological features predict poor survival and should preclude liver transplantation in patients with deoxyguanosine kinase deficiency (2008), Liver Transpl., 14, 1480-1485.
[Saada 2008] Saada, A. Mitochondrial deoxyribonucleotide pools in deoxyguanosine kinase deficiency (2008), Mol. Genet. Metab., 95, 169-173.
[Fyrberg 2008] Fyrberg, A.; Albertioni, F.; Lotfi, K. RNAi depletion of deoxycytidine and deoxyguanosine kinase in human leukemic CEM cells (2008), Nucleosides Nucleotides Nucleic Acids, 27, 712-719.
[Pronicka 2011] Pronicka, E.; Weglewska-Jurkiewicz, A.; Taybert, J.; Pronicki, M.; Szymanska-Debinska, T.; Karkucinska-Wieckowska, A.; Jakobkiewicz-Banecka, J.; Kowalski, P.; Piekutowska-Abramczuk, D.; Pajdowska, M.; Socha, P.; Sykut-Cegielska, J.; Wegrzyn, G. Post mortem identification of deoxyguanosine kinase (DGUOK) gene mutations combined with impaired glucose homeostasis and iron overload features in four infants with severe progressive liver failure (2011), J. Appl. Genet., 52, 61-66.
[Buchaklian 2012] Buchaklian, A.H.; Helbling, D.; Ware, S.M.; Dimmock, D.P. Recessive deoxyguanosine kinase deficiency causes juvenile onset mitochondrial myopathy (2012), Mol. Genet. Metab., 107, 92-94.
[Sun 2014a] Sun, R.; Eriksson, S.; Wang, L. Zidovudine induces downregulation of mitochondrial deoxynucleoside kinases: implications for mitochondrial toxicity of antiviral nucleoside analogs (2014), Antimicrob. Agents Chemother., 58, 6758-6766.
[Sun 2014b] Sun, R.; Eriksson, S.; Wang, L. Down-regulation of mitochondrial thymidine kinase 2 and deoxyguanosine kinase by didanosine: implication for mitochondrial toxicities of anti-HIV nucleoside analogs (2014), Biochem. Biophys. Res. Commun., 450, 1021-1026.
[Li 2015] Li, Y.; Ding, Q.; Ou, L.; Qian, Y.; Zhang, J. One-pot process of 2-deoxyguanylic acid catalyzed by a multi-enzyme system (2015), Biotechnol. Bioprocess Eng., 20, 37-43.
[Vilarinho 2016] Vilarinho, S.; Sari, S.; Yilmaz, G.; Stiegler, A.L.; Boggon, T.J.; Jain, D.; Akyol, G.; Dalgic, B.; Guenel, M.; Lifton, R.P. Recurrent recessive mutation in deoxyguanosine kinase causes idiopathic noncirrhotic portal hypertension (2016), Hepatology, 63, 1977-1986.
[Lin 2019] Lin, S.; Huang, C.; Sun, J.; Bollt, O.; Wang, X.; Martine, E.; Kang, J.; Taylor, M.D.; Fang, B.; Singh, P.K.; Koomen, J.; Hao, J.; Yang, S. The mitochondrial deoxyguanosine kinase is required for cancer cell stemness in lung adenocarcinoma (2019), EMBO Mol. Med., 11, e10849 .
[Mutahir 2016] Mutahir, Z.; Christiansen, L.S.; Clausen, A.R.; Berchtold, M.W.; Gojkovic, Z.; Munch-Petersen, B.; Knecht, W.; Piskur, J. Gene duplications and losses among vertebrate deoxyribonucleoside kinases of the non-TK1 family (2016), Nucleosides Nucleotides Nucleic Acids, 35, 677-690 .
[Fang 2017] Fang, W.; Song, P.; Xie, X.; Wang, J.; Lu, Y.; Li, G.; Abuduxikuer, K. A fatal case of mitochondrial DNA depletion syndrome with novel compound heterozygous variants in the deoxyguanosine kinase gene (2017), Oncotarget, 8, 84309-84319 .